Desoxydysinosin B, Desoxydysinosin C biosynthetic gene cluster from Hormoscilla sp. GUM007 (MIBiG BGC0002880)

Organism: Hormoscilla sp. GUM007 (NCBI taxon 2480854)
Biosynthetic class: NRPS, Type I
Locus: MT940401.1. Evidence linking the locus to the compound: Homology-based prediction [doi:10.1128/mbio.00821-19]; In vitro expression [doi:10.1128/mbio.00821-19]
Annotation: completeness unknown, quality questionable, entry pending.

Compounds
Desoxydysinosin B: C31H52N6O14S, 764.3262 Da; moieties Choi moiety; SMILES CC(C)C(C(=O)N1[C@H]2C[C@@H](CC[C@H]2C[C@H]1C(=O)NCCC3=CCN(C3)C(=N)N)O[C@H]4[C@@H]([C@H]([C@@H]([C@H](O4)CO)O)O)O)NC(=O)C(COS(=O)(=O)O)OC
Desoxydysinosin C: C27H46N5O8S, 600.3062 Da; moieties Choi moiety; SMILES O=S(=O)(O)OC[C@H](OC)C(=O)C[C@H](C(C)C)C(=O)N1[C@@H](C[C@@H]2CC[C@@H](O)C[C@@H]21)C(=C)NCCC1=CC/[N+](C1)=C(/N)N

Genes, in cluster order
orf1 (UDF05922.1; 320 aa, + strand): ORF1. predicted role: biosynthetic, additional; domains 2OG-FeII_Oxy
orf2 (UDF05924.1; 611 aa, + strand): ORF2
orf3 (UDF05923.1; 371 aa, + strand): ORF3. predicted role: biosynthetic, additional; domains Glycos_transf_2
orf4 (UDF05932.1; 534 aa, + strand): ORF4
orf5 (UDF05925.1; 465 aa, + strand): ORF5. predicted role: transport
dysI (UDF05914.1; 416 aa, + strand): DysI. predicted role: biosynthetic, additional; domains Glycos_transf_1
orf6 (UDF05926.1; 282 aa, + strand): ORF6. predicted role: biosynthetic, additional; domains PhyH
orf7 (UDF05927.1; 365 aa, + strand): ORF7
orf8 (UDF05928.1; 372 aa, - strand): ORF8
dysB (UDF05915.1; 2873 aa, + strand): DysB. predicted role: biosynthetic; domain order FkbH - PCP - Condensation_LCL - AMP-binding - PCP - Epimerization - TIGR01720 - NRPS-COM_Cterm
orf9 (UDF05929.1; 205 aa, + strand): ORF9
orf10 (UDF05930.1; 595 aa, + strand): ORF10. predicted role: transport
dysC (UDF05921.1; 798 aa, + strand): DysC
dysK (UDF05920.1; 360 aa, + strand): DysK
dysD (UDF05919.1; 224 aa, + strand): DysD
dysE (UDF05918.1; 221 aa, + strand): DysE
dysF (UDF05917.1; 264 aa, + strand): DysF. predicted role: biosynthetic, additional; domain order PKS_KR
dysG (UDF05916.1; 1633 aa, + strand): DysG. predicted role: biosynthetic; domain order NRPS-COM_Nterm - Condensation_DCL - AMP-binding - PCP - Condensation_LCL - PCP
orf11 (UDF05931.1; 258 aa, + strand): ORF11. predicted role: biosynthetic, additional; domain order PKS_KR

References: doi:10.1128/mbio.00821-19